Pathway figure: Significantly altered pathway in primary tumor
Paper: Whole-genome sequencing of matched primary and metastatic hepatocellular carcinomas. Limei Ouyang, et al. BMC Med Genomics. 2014;7:2-2. PMC3896667, F5
Possible Homo sapiens genes, matched automatically to the figure's text: AXIN1, DOCK1, LAMA2, CRK, LAMB2, MYC, MMP7, PDGFRA, MDM2, EP300, CBL, ATR, TP53, RB1, PRKDC
Possible Mus musculus genes, matched automatically to the figure's text: Axin1, Dock1, Lama2, Crk, Lamb2, Myc, Mmp7, Pdgfra, Mdm2, Ep300, Cbl, Atr, Rb1, Prkdc

Caption: Significantly altered pathway in primary tumor. Pathway analysis for primary tumor mutant genes identified significant genomic alteration in several cancer pathways, including (A) Wnt, (B) focal adhesion, (C) JAK-STAT and (D) cell cycle pathways. Alterations included somatic SNVs, Indels, CNAs and SVs. Alteration recurrence was referred as number of cases harboring a mutant gene. Alteration types were represented by different colours.
